Complex: Cleavage stimulation factor
Organism: Homo sapiens
Source: CORUM
Purification: coimmunoprecipitation
Reference: PMID 10669729
Polyadenylation of mRNA precursors is a two-step reaction requiring multiple protein factors. Cleavage stimulation factor (CstF) is a heterotrimer necessary for the first step, endonucleolytic cleavage, and it plays an important role in determining the efficiency of polyadenylation. The cleavage and polyadenylation specificity factor (CPSF) recognizes the highly conserved hexanucleotide AAUAAA, whereas CstF binds to GU- or U-rich elements downstream of the poly(A) site.
Functions: RNA binding; nucleus; RNA 3'-end processing; mRNA 3'-end processing

Subunits (3):
- CSTF1 (cleavage stimulation factor subunit 1): Cleavage stimulation factor subunit 1
- CSTF2 (cleavage stimulation factor subunit 2): Cleavage stimulation factor subunit 2
- CSTF3 (cleavage stimulation factor subunit 3): Cleavage stimulation factor subunit 3
